MIBiG BGC0001445: leporin B

Organism: Aspergillus flavus NRRL3357 (NCBI taxon 332952)
Biosynthetic class: NRPS, Type I; PKS, Iterative type I
Locus: EQ963479.1, positions 704693-736312. Evidence linking the locus to the compound: Knock-out studies
Annotation: completeness complete, quality questionable.

Compounds
- leporin B: C22H25NO3, 351.1834 Da; SMILES CC(CCC1)C(C1C(/C=C/C)O2)C3=C2C(C4=CC=CC=C4)=CN(O)C3=O; bioactivity: insecticidal, siderophore; structure evidence: NMR; Mass spectrometry

Genes, in cluster order
- AFLA_066840 (EED49862.1; 3946 aa, - strand): hybrid PKS/NRPS enzyme, putative. predicted role: biosynthetic; domain order PKS_KS(Iterative-KS) - PKS_AT - PKS_DH - cMT - PKS_KR - PKS_PP - Condensation_LCL - AMP-binding - PP-binding - TD
- AFLA_066850 (EED49863.1; 106 aa, + strand): conserved hypothetical protein
- AFLA_066860 (EED49864.1; 565 aa, - strand): conserved hypothetical protein
- AFLA_066870 (EED49865.1; 140 aa, - strand): conserved hypothetical protein
- AFLA_066880 (EED49866.1; 475 aa, + strand): monocarboxylate transporter, putative. predicted role: transport
- AFLA_066890 (EED49867.1; 508 aa, - strand): cytochrome P450, putative. predicted role: biosynthetic, additional; domains p450
- AFLA_066900 (EED49868.1; 828 aa, + strand): conserved hypothetical protein. role: regulation (shown by heterologous expression)
- AFLA_066910 (EED49869.1; 361 aa, - strand): conserved hypothetical protein
- AFLA_066920 (EED49870.1; 398 aa, + strand): alcohol dehydrogenase, putative. predicted role: biosynthetic, additional; domain order PKS_ER
- AFLA_066930 (EED49871.1; 507 aa, - strand): cytochrome P450, putative. predicted role: biosynthetic, additional; domains p450
- AFLA_066940 (EED49872.1; 387 aa, + strand): O-methyltransferase, putative. predicted role: biosynthetic, additional

Assembly line
Module 1 on AFLA_066840 (PKS modular): ketosynthase - acyltransferase - dehydratase - ketoreductase - methyltransferase

References: PMID 26051490